Organism: Homo sapiens

Receptors in cell-cell communication lists:
LRP1 (Prolow-density lipoprotein receptor-related protein 1): listed by ConnectomeDB2025; PMID 36028175

Ligand: ADAMTS1
Protein name: A disintegrin and metalloproteinase with thrombospondin motifs 1